Candidate Homo sapiens genes, from OCR of the figure and alias matching: MAPK1, MAPK3, MAPK11, MAPK12, MAPK13, MAPK14, MAPK8, MAPK9, MAPK10, NFKB1, RELA, RELB, REL, NFKB2, EPHB2, TP53, TP63, TP73, MAP6, GABPA, NFE2L2, KEAP1, CASP8

Caption: . Overview of common pathways induced after nanoparticle exposure. The names of the pathway (i.e. MAPK, NFκB, ERK, JNK, Nrf2, p53, cell cycle arrest/DNA damage, and CASP8) are bolded in the figure. Red arrows represent ROS generation, the blue arrows represent translocation into the nucleus, the orange arrow represents suppression, and the green arrow represents activation. Most arrows lead to the nucleus and all arrows eventually lead to one or more adverse outcomes (i.e. cell division stops apoptosis, and/or inflammatory response). Most metal-based engineered nanomaterials (i.e. Ni, Ag, Au, TiO2, SiO2, Fe3O4, ZnO, CdSe/ZnS) and a few carbon-based engineered nanomaterials (i.e. fullerols, carbon nanotubes, nano onions, carbon black) follow one or more of these cellular pathways.
Paper: Cytotoxicological pathways induced after nanoparticle exposure: studies of oxidative stress at the ‘nano–bio’ interface †Electronic supplementary information (ESI) available. See DOI: 10.1039/c7tx00119c . Henry Lujan, et al. Toxicol Res (Camb). 2017 Sep 1;6(5):580-594. PMC6062389, F3
Pathway figure: Cytotoxicological pathways induced after nanoparticle exposure: studies of oxidative stress at the ‘nano–bio’ interface †Electronic supplementary information (ESI) available. See DOI: 10.1039/c7tx00119c
